Pathway: lycopene biosynthesis
Organism: Tagetes erecta (African marigold)

Class: Carotenoid biosynthesis

Member: Zeta-carotene desaturase, chloroplastic/chromoplastic, UniProt Q9FV46, EC 1.3.5.6
  9,9'-di-cis-zeta-carotene + 2 a quinone = 7,7',9,9'-tetra-cis-lycopene + 2 a quinol [RHEA:30955]
  Cofactors: NAD(+), NADP(+), FAD
  Location: Plastid, chloroplast. Plastid, chromoplast
